Pathway figure: The RDH5 mechanism in HCC
Paper: Retinal dehydrogenase 5 (RHD5) attenuates metastasis via regulating HIPPO/YAP signaling pathway in Hepatocellular Carcinoma. Hao Hu, et al. Int J Med Sci. 2020;17(13):1897-1908. PMC7415383, F6
Candidate Homo sapiens genes, from OCR of the figure and alias matching: LATS1, RDH5, YAP1

Caption: Model of the RDH5 mechanism in HCC. RDH5 promoting the (LATS1/2) can be phosphorylated and activated, phosphorylating and inactivating Yes-associated Protein, suppressing YAP into the nucleus.
